Caption: Summary of the function of RASGAPs in the RAS signaling pathway. In the pathway, RASGAPs are a class of important proteins that play a crucial negative regulatory role in the RAS signaling pathway. RASGAPs accelerate the hydrolysis of GTP on RAS proteins, converting them from an active state (GTP-bound state) to an inactive state (GDP-bound state), thereby shutting off the transmission of RAS signals
Paper: A Systematic Analysis of Expression and Function of RAS GTPase-Activating Proteins (RASGAPs) in Urological Cancers: A Mini-Review. Hao Song, et al. Cancers (Basel). 2025 May;17(9). PMC12071082, F1
Pathway figure: The function of RASGAPs in the RAS signaling pathway
